Pathway: S-adenosylmethioninamine biosynthesis
Organism: Xanthomonas campestris pv. campestris (strain ATCC 33913 / DSM 3586 / NCPPB 528 / LMG 568 / P 25)

Class: Amine and polyamine biosynthesis

Sub-pathway: S-adenosylmethioninamine from S-adenosyl-L-methionine
Step 1 of 1: S-adenosylmethionine decarboxylase proenzyme, gene speD (XCC0473), UniProt Q9X4I6, EC 4.1.1.50
  S-adenosyl-L-methionine + H(+) = S-adenosyl 3-(methylsulfanyl)propylamine + CO2 [RHEA:15981]
  Cofactors: pyruvate
  Function: Catalyzes the decarboxylation of S-adenosylmethionine to S-adenosylmethioninamine (dcAdoMet), the propylamine donor required for the synthesis of the polyamines spermine and spermidine from the diamine putrescine.
  Evidence for the pathway: by sequence model
